Scheme of putative secoridoids biosynthetic pathway
Changes in gene expression and metabolic profile of drupes of Olea europaea L. cv Carolea in relation to maturation stage and cultivation area. Leonardo Bruno, et al. BMC Plant Biol. 2019;19:428. PMC6796363, F7

Scheme of putative secoridoids biosynthetic pathway. Genes differential expressed (DEGs) along the pathway in turning purple (TP) vs mature green (GM) drupes of ‘Carolea’ populations growing at different meters above sea level (masl) are showed in the boxes. The grids on the left of each boxes indicate the expression pattern detected through transcriptomic analysis in the drupe of ‘Carolea’ populations growing at different meters above sea level (masl). In dashed box the relative expression levels of SLS1 genes in green mature (GM) and turning purple (TP) drupes of ‘Carolea’ populations growing at different meters above sea level (masl), estimated by qRT-PCR after normalization with the ELONGATOR FACTOR1 alpha (EF1) housekeeping gene. The results were reported as mean values (± standard deviation) of three replicates. Asterisks indicate significant pairwise differences using Student’s t-test (P ≤ 0.05)
